Schematic biosynthetic pathway of carotenoids and apocarotenoids
Distinct Mechanisms of the ORANGE Protein in Controlling Carotenoid Flux. Noam Chayut, et al. Plant Physiol. 2017 Jan;173(1):376-389. PMC5210724, F1

Schematic biosynthetic pathway of carotenoids and apocarotenoids. Uppercase abbreviations are enzymes. Carotenoid metabolites are in lowercase boldface. Dashed arrows represent series of enzymatic reactions. Bar-headed lines represent enzyme inhibitors [norflurazon () and 2-(4-chlorophenylthio) triethylamine hydrochloride (CPTA)] or mutant name (yofi). ABA, Abscisic acid; CCDs, carotenoid cleavage dioxygenases; DXR, 1-deoxy-d-xylulose-5-phosphate reductoisomerase; DXS, 1-deoxy-d-xylulose-5-phosphate synthase; GGPP, geranylgeranyl diphosphate; GGPPS, geranylgeranyl pyrophosphate synthase; NCED, 9-cis-epoxycarotenoid dioxygenase; β-OHase, β-carotene hydroxylase; VDE, violaxanthin deepoxidase; ZEP, zeaxanthin epoxidase.

Candidate Homo sapiens genes, from OCR of the figure and alias matching: SLC26A4
